Biosynthetic pathway for the production of chiral aromatic alcohols from carbonyl compounds via the dual‐enzyme coupled system
Green and scalable synthesis of chiral aromatic alcohols through an efficient biocatalytic system. Meng‐Nan Han, et al. Microb Biotechnol. 2021 Mar;14(2):444-452. PMC7936284, F1
